Starch and sucrose metabolism in Yarrowia lipolytica CLIB122
Subsystem of OptFlux repository model iYali4, a genome-scale metabolic model of Yarrowia lipolytica CLIB122. It holds 10 reactions and 21 genes.

1. 1,3-beta-glucan synthase (5), EC 2.4.1.34
   UDP-D-glucose_C15H22N2O17P2 [cytoplasm] -> (1-3)-beta-D-glucan [cell envelope] + H+_p+1 [cytoplasm] + UDP_C9H14N2O12P2 [cytoplasm]
   Genes: YALI0C01411g or YALI0E21021g

2. (1-6)-beta-glucan synthase (6)
   UDP-D-glucose_C15H22N2O17P2 [cytoplasm] -> H+_p+1 [cytoplasm] + UDP_C9H14N2O12P2 [cytoplasm] + (1-6)-beta-D-glucan [cell envelope]
   Genes: YALI0C14190g

3. alpha,alpha-trehalose-phosphate synthase (UDP-forming) (195), EC 2.4.1.15
   UDP-D-glucose_C15H22N2O17P2 + D-glucose 6-phosphate_C6H13O9P -> H+_p+1 + UDP_C9H14N2O12P2 + alpha,alpha-trehalose 6-phosphate_C12H21O14P  (cytoplasm)
   Genes: YALI0D14476g and YALI0E14685g and YALI0E31086g

4. trehalose-phosphatase (1051), EC 3.1.3.12
   H2O_H2O + alpha,alpha-trehalose 6-phosphate_C12H21O14P -> phosphate_H3O4P + trehalose_C12H22O11  (cytoplasm)
   Genes: YALI0D14476g

5. alpha,alpha-trehalase (194), EC 3.2.1.28
   H2O_H2O + trehalose_C12H22O11 -> 2 D-glucose_C6H12O6  (cytoplasm)
   Genes: YALI0D15598g

6. glycogen phosphorylase (511), EC 2.4.1.1
   phosphate_H3O4P + glycogen -> D-glucose 1-phosphate_C6H13O9P  (cytoplasm)
   Genes: YALI0F04169g

7. exo-1,3-beta-glucan glucohydrase (370), EC 3.2.1.58
   H2O_H2O + (1-3)-beta-D-glucan -> D-glucose_C6H12O6  (extracellular)
   Genes: YALI0F05390g or YALI0B03564g or YALI0A07142g or YALI0C12056g or YALI0B17996g or YALI0E34155g

8. glycogen (starch) synthase (510), EC 2.4.1.11
   UDP-D-glucose_C15H22N2O17P2 + H2O_H2O -> H+_p+1 + UDP_C9H14N2O12P2 + glycogen  (cytoplasm)
   Genes: (YALI0C21065g and YALI0F18502g) or (YALI0F08723g and YALI0F18502g)

9. glucan 1,4-alpha-glucosidase (463), EC 3.2.1.3
   H2O_H2O + glycogen -> D-glucose_C6H12O6  (cytoplasm)
   Genes: YALI0A19074g

10. cellobiose glucohydrolase (R00026), EC 3.2.1.21
   H2O_H2O + cellobiose -> 2 D-glucose_C6H12O6  (cytoplasm)
   Genes: YALI0F01672g or YALI0D18381g or YALI0B14289g

Genes: YALI0C01411g, YALI0E21021g, YALI0C14190g, YALI0D15598g, YALI0D14476g, YALI0E14685g, YALI0E31086g, YALI0F05390g, YALI0B03564g, YALI0A07142g, YALI0C12056g, YALI0B17996g, YALI0E34155g, YALI0A19074g, YALI0C21065g, YALI0F18502g, YALI0F08723g, YALI0F04169g, YALI0F01672g, YALI0D18381g, YALI0B14289g